Relations of Homo sapiens MIR6862-2 in Comparative Toxicogenomics Database, through Pathway Commons

MIR6862-2 is affected by sodium arsenite [PMID 34032870].